Model for PhANG Regulation by a Network of Plastid and Light Signaling Pathways.The current model for the GUN1-dependent plastid-to-nucleus signaling pathway was adapted from
Plastid Signals Remodel Light Signaling Networks and Are Essential for Efficient Chloroplast Biogenesis in Arabidopsis. Michael E. Ruckle, et al. Plant Cell. 2007 Dec;19(12):3944-3960. PMC2217644, F10

Model for PhANG Regulation by a Network of Plastid and Light Signaling Pathways.The current model for the GUN1-dependent plastid-to-nucleus signaling pathway was adapted from . In this model, a second messenger (indicated with Y) that requires GUN1 for either its production or transduction (dotted arrows) triggers a plastid-to-nucleus signaling pathway that represses PhANGs. A plastid signal(s) that is independent of GUN1 (indicated with X) represses both Lhcb and Rbcs in the dark (data not shown) and also converts cry1 and one or more photoreceptors that perceive red light into negative regulators of Lhcb and Rbcs. cry1 becomes a negative regulator of Lhcb when X converts HY5 from a positive to a negative regulator of Lhcb. Under these same conditions, Rbcs is induced by cry1 and simultaneously repressed by a combination of blue and red light.

Automatic matches of the figure's words to Homo sapiens gene names (unchecked): CRY1
